BirA regulon
Shewanella piezotolerans WP3, RegPrecise 3

Biological process: Biotin biosynthesis
Effector: Biotin
Regulator family: BirA
Regulator locus tag: swp_1993
Regulog: BirA - Shewanellaceae
Regulator type: Transcription factor
Regulation mode: repressor
Size: 5 genes in 2 operons
Method: comparative genomics reconstruction; positions are relative to the first gene's start codon

Regulated operons:
- bioA. Site: CTGTCAATG-(15)-GGTTTACTA at -44 (score 7.3). Genes: bioA (swp_2929): Adenosylmethionine-8-amino-7-oxononanoate aminotransferase (EC 2.6.1.62).
- bioB-bioF-bioC-bioD. Site: TAGTAAACC-(15)-CATTGACAG at -242 (score 7.3). Genes: bioB (swp_2928): Biotin synthase (EC 2.8.1.6); bioF (swp_2927): 8-amino-7-oxononanoate synthase (EC 2.3.1.47); bioC (swp_2926): Biotin synthesis protein bioC; bioD (swp_2925): Dethiobiotin synthetase (EC 6.3.3.3).
